Pathway figure: Emerging Biological Functions of IL-17A: A New Target in Chronic Obstructive Pulmonary Disease?
Paper: Emerging Biological Functions of IL-17A: A New Target in Chronic Obstructive Pulmonary Disease?. Meiling Liu, et al. Front Pharmacol. 2021;12:695957. PMC8294190, F4
Automatic matches of the figure's words to Homo sapiens gene names (unchecked): TSLP, NFKB1, CREBBP, EIF4E, OPN1LW, PAG1, PCBP4, TMPRSS11D, COPD, ARCN1

Caption: IL-17A induces gene expression by activating IKK-α. Schematic show the pathway of inflammation-associated gene expression directly regulated by activated IKK-α through direct translocation into nucleus after receiving the stimulation of increased IL-17A. After phosphorylation and acetylation of H3, the target genes’ chromatin will be recombined and bind to NF-κB to promote TSLP expression. Then TSLP will combine with its receptor on immature dendritic cells and T helper cells to promote the differentiation and immune response of Th2 in COPD lung tissue.
